Rragb (MGI:MGI:3038613)
GO-CAM causal activity model. Organism: Mus musculus.

Annotated activities:
- Rragb has GTP binding [GO_REF:0000008]